methylselenic acid
organism not stated, Comparative Toxicogenomics Database, MeSH C008493

Methylselenic acid results in increased expression of protein:
- HSPA5 (PMID 19782697)

Interactions in context:
- TXNRD1 protein results in decreased susceptibility to methylselenic acid (PMID 19782697)
